Type-1-B-antigen (cpd36487) in ModelSEED biochemistry

formula C26H44NO20R, charge 0; SMILES *O[C@@H]1O[C@H](CO)[C@@H](O)[C@H](O[C@@H]2O[C@H](CO)[C@H](O)[C@H](O[C@H]3O[C@H](CO)[C@H](O)[C@H](O)[C@H]3O)[C@H]2O[C@@H]2O[C@@H](C)[C@@H](O)[C@@H](O)[C@@H]2O)[C@H]1NC(C)=O

Synonyms: a B type 1 histo-blood group antigen; an alpha-D-galactosaminyl-(1,3)-[alpha-L-fucosyl-(1,2)]-beta-D-galactosyl-(1,3)-N-acetyl-beta-D-glucosamine-(1->protein]

MetaCyc Type-1-B-antigen

Formed in:
- UDP-D-galactopyranose + Type-1-H-Antigen <=> UDP + H+ + Type-1-B-antigen (rxn44626)
Consumed in:
- GDP-beta-L-fucose + Type-1-B-antigen <=> GDP + H+ + Type-BLeb-antigen (rxn47981)
- H2O + Type-1-B-antigen <=> Galactose + Type-1-H-Antigen (rxn57610)